iTRAQ-based proteomics reveals serum protein changes in hypertensive rats induced by a high-salt diet
iTRAQ-based proteomics reveals serum protein changes in hypertensive rats induced by a high-salt diet. Ying Qin, et al. EXCLI J. 2020;19:1496-1511. PMC7689244, Figure 9

. Focal adhesion signaling pathway. The upregulated differentially expressed proteins extracellular matrix (ECM) component and Filamin, both highlighted in a blue frame, participate in the focal adhesion signaling pathway.

Automatic matches of the figure's words to Homo sapiens gene names (unchecked): RHOA, VASP, ILK, CTNNB1, PTEN, CRK, SHE, RAF1, BAD
